4-Aminopyridine
Macaca fascicularis, Comparative Toxicogenomics Database, MeSH D015761

Effects on cell and tissue processes:
- 4-Aminopyridine affects regulation of blood pressure, in Cardiovascular System (PMID 38692910)
- 4-Aminopyridine affects regulation of heart rate, in Cardiovascular System (PMID 38692910)
- 4-Aminopyridine affects temperature homeostasis, in Body Regions (PMID 38692910)
